Reaction: 7,8-dihydroneopterin 2'-phosphate (MNXM1363491) + H(+) (MNXM1) = 7,8-dihydroneopterin 2',3'-cyclic phosphate (MNXM1369076) + H2O (WATER)
Mass and charge balanced.
Compounds:
- 7,8-dihydroneopterin 2'-phosphate (MNXM1363491; chebi:72777), C9H12N5O7P, charge -2, SMILES NC1=NC2=C(N=C([C@H](O)[C@@H](CO)OP(=O)([O-])[O-])CN2)C(=O)N1
- H(+) (MNXM1; mnx:PROTON), H, charge 1, SMILES [H+]
- 7,8-dihydroneopterin 2',3'-cyclic phosphate (MNXM1369076; chebi:58854), C9H11N5O6P, charge -1, SMILES NC1=NC2=C(N=C([C@H](O)[C@H]3COP(=O)([O-])O3)CN2)C(=O)N1
- H2O (WATER; mnx:WATER), H2O, charge 0, SMILES [H]O[H]

The same reaction in each source database:
- KEGG: 7,8-Dihydroneopterin 2',3'-cyclic phosphate + H2O <=> 7,8-Dihydroneopterin 2'-phosphate
- MetaCyc: 7,8-dihydroneopterin 2',3'-cyclic phosphate + H2O => H+ + 7,8-dihydroneopterin 2'-phosphate
- Rhea: 7,8-dihydroneopterin 2',3'-cyclic phosphate + H2O = 7,8-dihydroneopterin 2'-phosphate + H(+)

Names: 7,8-dihydroneopterin 2',3'-cyclic phosphate 2'-phosphodiesterase; 7,8-dihydroneopterin 2',3'-cyclic phosphate phosphodiesterase
EC numbers: 3.1.4.56 (7,8-dihydroneopterin 2',3'-cyclic phosphate phosphodiesterase)
Source identifiers: KEGG R10345, MetaCyc RXN-12357, Rhea 35803
MetaNetX MNXR196352
